# Almitrine (INN)
KEGG drug D07126

## Properties
- Formula: C26H29F2N7
- Exact mass: 477.2453
- Mol weight: 477.55

## Efficacy
- Respiratory stimulant

## Classification
- Anatomical Therapeutic Chemical (ATC) classification > R RESPIRATORY SYSTEM > R07 OTHER RESPIRATORY SYSTEM PRODUCTS > R07A OTHER RESPIRATORY SYSTEM PRODUCTS > R07AB Respiratory stimulants > R07AB07 Almitrine

## Comment
- ATC code: R07AB07
- Chemical structure group: DG01120

## Cross-references
- CAS: 27469-53-0
- PubChem: 51091465
- LigandBox: D07126
- NIKKAJI: J10.730A
